Pathway figure: Schematic presentation of different pathways involved in PCa disparity.1
Paper: Prostate Cancer Health Disparities: An Immuno-biological Perspective. Sanjay Kumar, et al. Cancer Lett. ;414:153-165. PMC5743619, F1
Automatic matches of the figure's words to Homo sapiens gene names (unchecked): EGF, IL6, IL10, STAT3, AR, PDK1, MTOR

Caption: A schematic presentation of different pathways involved in PCa disparity.1. In the cytoplasm, testosterone is reduced to dihydrotestosterone (DHT) in the presence of 5α-reductase and binds to the androgen receptor (AR). The DHT/AR complex migrates to the nucleus and binds to androgen responsive elements (ARE) that further stimulates the activation of gene transcription. 2. After ligand interaction, receptor tyrosine kinase such as EGFR/PDGF/IGF stimulates its phosphorylation and subsequently actives PI3K and Akt pathway which further leads to the activation and migration of mTOR to the nucleus. In the nucleus, activated mTOR induces initiation of gene transcription, which results in proliferation, survival, and angiogenesis. 3. Binding of cytokines such as interleukin 6 (IL-6) to its receptor initiates several cellular events including activation of Janus kinase (JAK)/signal transducer and activating of transcription 3 (STAT3). Activated STAT3 forms homodimers that move to the nucleus and stimulates gene transcription. In brief, activation of; 1. androgen receptor, 2. receptor tyrosine kinase, and 3. Cytokine, induced downstream activation of responsive genes which are critical for PCa cells existence.
